Pathway: pyrroloquinoline quinone biosynthesis
Organism: Stutzerimonas stutzeri (Pseudomonas stutzeri)

Class: Cofactor biosynthesis

Member: Coenzyme PQQ synthesis protein A, gene pqqA, UniProt Q9F9U1
  Function: Required for coenzyme pyrroloquinoline quinone (PQQ) biosynthesis. PQQ is probably formed by cross-linking a specific glutamate to a specific tyrosine residue and excising these residues from the peptide (By similarity).
Member: Coenzyme PQQ synthesis protein B, gene pqqB, UniProt Q9F9U0
  Function: May be involved in the transport of PQQ or its precursor to the periplasm.
  Evidence for the pathway: by sequence model
